(+)-isomenthol (cpd24549) in ModelSEED biochemistry

formula C10H20O, charge 0, mass 156.0; SMILES CC(C)[C@H]1CC[C@@H](C)C[C@@H]1O; InChIKey NOOLISFMXDJSKH-BBBLOLIVSA-N

MetaCyc CPD-4944

Formed in:
- NADPH + H+ + (+)-Isomenthone <=> NADP + (+)-isomenthol (rxn24057)
- NADPH + H+ + (R)-(+)-Citronellal => NADP + (+)-isomenthol (rxn35953, EC 1.1.1.71)
- NADH + H+ + (R)-(+)-Citronellal => NAD + (+)-isomenthol (rxn35954, EC 1.1.1.71)
- NADPH + H+ + (S)-(-)-Citronellal => NADP + (+)-isomenthol (rxn36061, EC 1.1.1.71)
- NADH + H+ + (S)-(-)-Citronellal => NAD + (+)-isomenthol (rxn36062, EC 1.1.1.71)
- NADPH + Decanal => NADP + H+ + (+)-isomenthol (rxn36063, EC 1.1.1.71)
- NADH + Decanal => NAD + H+ + (+)-isomenthol (rxn36064, EC 1.1.1.71)
- NADPH + 3 H+ + Geranial => NADP + (+)-isomenthol (rxn36065, EC 1.1.1.71)
- NADH + 3 H+ + Geranial => NAD + (+)-isomenthol (rxn36066, EC 1.1.1.71)
Consumed in:
- NADP + (+)-isomenthol <=> NADPH + 3 H+ + 4-isopropylcyclohexenecarbaldehyde (rxn35888, EC 1.1.1.71)
- NAD + (+)-isomenthol <=> NADH + 3 H+ + 4-isopropylcyclohexenecarbaldehyde (rxn35889, EC 1.1.1.71)